roxarsone (III) + AH2 + O2 = 4-hydroxy-3-nitrocyclohexa-2,5-dien-1-one + arsenite + A + H(+)
Rhea reaction RHEA:82363

Left side:
- roxarsone (III): CHEBI:231974; formula C6H5AsNO5, charge -1; SMILES O=[N+]([O-])c1cc([As](O)O)ccc1[O-]
- AH2 [hydrogen donor]: CHEBI:17499; formula H2R, charge 0; SMILES [H]*[H]
- O2 [dioxygen]: CHEBI:15379; formula O2, charge 0; SMILES O=O
Right side:
- 4-hydroxy-3-nitrocyclohexa-2,5-dien-1-one: CHEBI:231975; formula C6H4NO4, charge -1; SMILES O=C1C=CC([O-])C([N+](=O)[O-])=C1
- arsenite [arsenite(1−)]: CHEBI:29242; formula AsH2O3, charge -1; SMILES [O-][As](O)O
- A [hydrogen acceptor]: CHEBI:13193; formula R, charge 0; SMILES *
- H(+) [hydron]: CHEBI:15378; formula H, charge 1; SMILES [H+]
Reaction SMILES (left to right): O=[N+]([O-])C1=C([O-])C=CC([As](O)O)=C1.[H]*[H].O=O>>O=C1C=CC([O-])C([N+](=O)[O-])=C1.[O-][As](O)O.*.[H+]
Status: approved, chemically balanced.
Cross-references: MetaCyc RXN-21021

Enzymes curated in Swiss-Prot (3 proteins, 3 organisms):
- Bacillus sp. (strain MD1): arsI, Trivalent organoarsenical cleaving enzyme (A0A059WI14; physiological direction left-to-right; experimental; PMID:24821808, PMID:28936873)
- Bacillus subtilis (strain 168): yqcK, Probable trivalent organoarsenical cleaving enzyme (P45945; physiological direction left-to-right; by similarity)
- Thermomonospora curvata (strain ATCC 19995 / DSM 43183 / JCM 3096 / KCTC 9072 / NBRC 15933 / NCIMB 10081 / Henssen B9): arsI, Trivalent organoarsenical cleaving enzyme (D1A230; physiological direction left-to-right; by similarity)

Literature: PMID:28936873, PMID:24821808
